Ortholog: stilbene synthase
KEGG ortholog K13232
Symbol: ST
EC: 2.3.1.95

[Reactions catalysed]
  3 Malonyl-CoA + p-Coumaroyl-CoA <=> 4 CoA + Resveratrol + 4 CO2 (R01614)

[Pathways]
  Stilbenoid, diarylheptanoid and gingerol biosynthesis (map00945)
  Biosynthesis of secondary metabolites (map01110)

[Functional classification]
  KEGG Orthology (KO) > Brite Hierarchies > Protein families: metabolism > Polyketide biosynthesis proteins
  Enzymes > 2. Transferases > 2.3  Acyltransferases > 2.3.1  Transferring groups other than aminoacyl groups > 2.3.1.95  trihydroxystilbene synthase
  Polyketide biosynthesis proteins > Polyketide synthase (PKS) > Type III PKS > Plant type

[Cross-references]
  GO: 0050350

[References]
  Melchior F and Kindl H. Grapevine stilbene synthase cDNA only slightly differing from chalcone synthase cDNA is expressed in Escherichia coli into a catalytically active enzyme. FEBS Lett 268:17-20 (1990) PMID:2200709
